GIF 0010
Rattus norvegicus, Comparative Toxicogenomics Database, MeSH C115325

GIF 0010 results in increased expression of mRNA:
- Hspa5 (PMID 9742210)

Interactions in context:
- Cycloheximide inhibits the reaction [GIF 0010 results in increased expression of HSPA5 mRNA] (PMID 9742210)
